Text mining of the figure suggests these Mus musculus genes: Mal, fa, Cit, sar

Caption: Metabolic pathway perturbations in Ndufs4 KO vs WT hearts. Significant alterations were observed in both primary and alternative pathways of energy metabolism, including those involving fatty acids, lactic acid, glucose, ketone bodies and anaplerotic amino acids. Many of the affected pathways are sensitive to redox state alterations in NAD(P)H/NAD(P)+ ratios and/or involve steps that produce FADH2. 2AA, 2‐aminoadipic acid; 2HG, 2‐hydroxyglutaric acid; 3HB, 3‐hydroxybutyric acid; AcAc, acetoacetic acid; Ac‐CoA, acetyl coenzyme A; Ala, alanine; BAIBA, 3‐aminoisobutyric acid; C0, free carnitine; CoA, coenzyme A; Cys, cysteine; DHAP, dihydroxyacetone phosphate; DMG, dimethylglycine; F6P, fructose‐6‐phosphate; FA, fatty acid; FAc‐C0, fatty acylcarnitine; FAc‐CoA, fatty acyl coenzyme A; FADH2, reduced flavin adenine dinucleotide; Fum, fumaric acid; G3P, glycerol‐3‐phosphate; G6P, glucose‐6‐phosphate; GG, gamma‐glutamyl; GGC, gamma‐glutamylcysteine; Glu, glutamic acid; Gluc, glucose; Gly, glycine; Gro, glycerol; GSH, reduced glutathione; hCys, homocysteine; Lac, lactic acid; Lys, lysine; Mal, malic acid; Met, methionine; NAD(P)+, oxidised nicotinamide adenine dinucleotide (phosphate); NAD(P)H, reduced nicotinamide adenine dinucleotide (phosphate); NAG, N‐acetylglutamic acid; OAA, oxaloacetic acid; Orn, ornithine; pGlu, pyroglutamic acid; Pip, pipecolic acid; PP, pentose phosphate; Pyr, pyruvic acid; SAH, S‐adenosylhomocysteine; SAM, S‐adenosylmethionine; Sar, sarcosine; SSA, succinic semialdehyde; Suc, succinic acid; Thr, threonine; TMG, trimethylglycine (betaine); Val, valine
Paper: Energy Metabolism Under Stress: Late‐Stage Leigh Syndrome Reveals Profound Cardiometabolic Perturbations in Ndufs4
KO Mice. Karin Terburgh, et al. J Inherit Metab Dis. 2026 Jan 14;49(1). PMC12801098, F3
Pathway figure: Metabolic pathway perturbations in Ndufs4 KO vs WT hearts
